AOPN triggered by combined exposure to radon (physical agent) and tobacco smoke (chemical agent)
Comprehensive computational analysis via Adverse Outcome Pathways and Aggregate Exposure Pathways in exploring synergistic effects from radon and tobacco smoke on lung cancer. Thomas Jaylet, et al. Front Public Health. 2025;13(NA). PMC12350471, F5

AOPN triggered by combined exposure to radon (physical agent) and tobacco smoke (chemical agent). The AOPN illustrates distinct MIEs initiated by radon (“deposition of energy”), tobacco smoke (“uptake of carcinogens by CYPs”), or both (“Reactive oxygen species”), each leading to different types of DNA damage that converge on a shared pathway via the KE “Inadequate DNA repair.” The AO is labeled as “Lung cancer,” reflecting a generic term encompassing increased risk across multiple subtypes. This terminology is consistent with AOP-Wiki conventions, thereby supporting interoperability and linkage across AOPs
